XIRP2 (xin actin-binding repeat containing 2)
Signalling relations curated in SPIKE. Organism: Homo sapiens.

- Interacts with: FTSJ1 (Y2H) [PMID 17145710]